ArsR regulon
Rhodococcus sp. RHA1, RegPrecise 3

Biological process: Arsenic resistance
Effector: Arsenite; Arsenate
Regulator family: ArsR
Regulator locus tag: RHA1_ro03367
Regulog: ArsR - Nocardiaceae
Regulator type: Transcription factor
Regulation mode: repressor
Size: 3 genes in 1 operons
Method: comparative genomics reconstruction; positions are relative to the first gene's start codon

Regulated operons:
- arsR-arsB-arsC. Site: TCAATATCGACGCATGTCGA at -13 (score 7.1). Genes: arsR (RHA1_ro03367): Arsenical resistance operon repressor, ArsR family; arsB (RHA1_ro03368): Arsenate reductase (EC 1.20.4.1); arsC (RHA1_ro03369): Arsenate reductase (EC 1.20.4.1).
